1-(9Z-octadecenoyl)-N-(acetyl)-sphing-4-enine (cpd40663) in ModelSEED biochemistry

formula C38H71NO4, charge 0; SMILES CCCCCCCC/C=C\CCCCCCCC(=O)OC[C@H](NC(C)=O)[C@H](O)/C=C/CCCCCCCCCCCCC; InChIKey IBQLHKWKIJLREV-DGQRKESPSA-N

Synonyms: (2S,3R,4E)-2-acetamido-3-hydroxyoctadec-4-en-1-yl (9Z)-octadec-9-enoate; 1-O-oleoyl-NAS; 1-oleoyl-N-acetylsphingosine

ChEBI 76054

Formed in:
- 1,2-(9Z-octadecenoyl)-sn-glycero-3-phosphocholine + N-(acetyl)-sphing-4-enine <=> 1-Oleoylglycerophosphocholine + 1-(9Z-octadecenoyl)-N-(acetyl)-sphing-4-enine (rxn50858)
- 1-Hexadecanoyl-2-(9Z-octadecenoyl)-sn-glycero-3-phosphocholine + N-(acetyl)-sphing-4-enine <=> 1-Palmitoylglycerophosphocholine + 1-(9Z-octadecenoyl)-N-(acetyl)-sphing-4-enine (rxn50869)
- N-(acetyl)-sphing-4-enine + 1-(9Z-octadecenoyl)-2-hexadecanoyl-sn-glycero-3-phosphocholine <=> 1-(9Z-octadecenoyl)-N-(acetyl)-sphing-4-enine + 2-hexadecanoyl-sn-glycero-3-phosphocholine (rxn50872)
- N-(acetyl)-sphing-4-enine + 1-(9Z)-octadecenoyl-2-octadecanoyl-sn-glycero-3-phosphocholine <=> 1-(9Z-octadecenoyl)-N-(acetyl)-sphing-4-enine + 2-octadecanoyl-sn-glycero-3-phosphocholine (rxn50878)
- 1-18:0-2-18:1-phosphatidylcholine + N-(acetyl)-sphing-4-enine <=> 1-18:0-lysoPC + 1-(9Z-octadecenoyl)-N-(acetyl)-sphing-4-enine (rxn50879)
- 1-Hexadecanoyl-2-(9Z-octadecenoyl)-sn-glycero-3-phosphoethanolamine + N-(acetyl)-sphing-4-enine <=> 1-16:0-lysoPE + 1-(9Z-octadecenoyl)-N-(acetyl)-sphing-4-enine (rxn50886)
- 1-18:0-2-18:1-phosphatidylserine + N-(acetyl)-sphing-4-enine <=> 1-(9Z-octadecenoyl)-N-(acetyl)-sphing-4-enine + 1-octadecanoyl-sn-glycero-3-phosphoserine (rxn54228)
- 1-octadecanoyl-2-(9Z-octadecenoyl)-sn-glycero-3-phospho-(1'-sn-glycerol) + N-(acetyl)-sphing-4-enine <=> 1-acyl-sn-glycero-3-phosphoglycerol (n-C18:0) + 1-(9Z-octadecenoyl)-N-(acetyl)-sphing-4-enine (rxn54231)
- 1,2-(9Z-octadecenoyl)-sn-glycero-3-phosphocholine + N-(acetyl)-sphing-4-enine <=> 1-(9Z-octadecenoyl)-N-(acetyl)-sphing-4-enine + (9Z-octadecenoyl)-sn-glycero-3-phosphocholine (rxn55270)